UDP-N-acetylmuramoylpentapeptide-lysine N(6)-alanyltransferase
Rhea reaction RHEA:12432

Enzyme classification: EC 2.3.2.10, UDP-N-acetylmuramoylpentapeptide-lysine N(6)-alanyltransferase
Equation: UDP-N-acetyl-alpha-D-muramoyl-L-alanyl-gamma-D-glutamyl-L-lysyl-D-alanyl-D-alanine + L-alanyl-tRNA(Ala) = UDP-N-acetyl-alpha-D-muramoyl-L-alanyl-gamma-D-glutamyl-N(6)-(L-alanyl)-L-lysyl-D-alanyl-D-alanine + tRNA(Ala) + H(+)
Left side:
- UDP-N-acetyl-alpha-D-muramoyl-L-alanyl-gamma-D-glutamyl-L-lysyl-D-alanyl-D-alanine [UDP-N-acetyl-α-D-muramoyl-L-alanyl-γ-D-glutamyl-L-lysyl-D-alanyl-D-alaninate(3−)]: CHEBI:70758; formula C40H62N9O26P2, charge -3; SMILES CC(=O)N[C@H]1[C@@H](OP(=O)([O-])OP(=O)([O-])OC[C@H]2O[C@@H](n3ccc(=O)[nH]c3=O)[C@H](O)[C@@H]2O)O[C@H](CO)[C@@H](O)[C@@H]1O[C@H](C)C(=O)N[C@@H](C)C(=O)N[C@H](CCC(=O)N[C@@H](CCCC[NH3+])C(=O)N[C@H](C)C(=O)N[C@H](C)C(=O)[O-])C(=O)[O-]
- L-alanyl-tRNA(Ala): GENERIC:9923; reactive part 3'-(L-alanyl)adenylyl group (CHEBI:78497)
Right side:
- UDP-N-acetyl-alpha-D-muramoyl-L-alanyl-gamma-D-glutamyl-N(6)-(L-alanyl)-L-lysyl-D-alanyl-D-alanine [UDP-N-acetylmuramoyl-L-alanyl-γ-D-glutamyl-N6-(L-alanyl)-L-lysyl-D-alanyl-D-alaninate(3−)]: CHEBI:71358; formula C43H67N10O27P2, charge -3; SMILES CC(=O)N[C@H]1[C@@H](OP(=O)([O-])OP(=O)([O-])OC[C@H]2O[C@@H](n3ccc(=O)[nH]c3=O)[C@H](O)[C@@H]2O)O[C@H](CO)[C@@H](O)[C@@H]1OC(C)C(=O)N[C@@H](C)C(=O)N[C@H](CCC(=O)N[C@@H](CCCCNC(=O)[C@H](C)[NH3+])C(=O)N[C@H](C)C(=O)N[C@H](C)C(=O)[O-])C(=O)[O-]
- tRNA(Ala): GENERIC:9657; reactive part AMP 3'-end residue (CHEBI:78442)
- H(+) [hydron]: CHEBI:15378; formula H, charge 1; SMILES [H+]
Reaction SMILES (left to right): CC(=O)N[C@H]1[C@@H](OP(=O)([O-])OP(=O)([O-])OC[C@H]2O[C@@H](N3C=CC(=O)NC3=O)[C@H](O)[C@@H]2O)O[C@H](CO)[C@@H](O)[C@@H]1O[C@H](C)C(=O)N[C@@H](C)C(=O)N[C@H](CCC(=O)N[C@@H](CCCC[NH3+])C(=O)N[C@H](C)C(=O)N[C@H](C)C(=O)[O-])C(=O)[O-].*P(=O)([O-])OC[C@H]1O[C@@H](N2C=NC3=C(N)N=CN=C32)[C@H](O)[C@@H]1OC(=O)[C@H](C)[NH3+]>>CC(=O)N[C@H]1[C@@H](OP(=O)([O-])OP(=O)([O-])OC[C@H]2O[C@@H](N3C=CC(=O)NC3=O)[C@H](O)[C@@H]2O)O[C@H](CO)[C@@H](O)[C@@H]1OC(C)C(=O)N[C@@H](C)C(=O)N[C@H](CCC(=O)N[C@@H](CCCCNC(=O)[C@H](C)[NH3+])C(=O)N[C@H](C)C(=O)N[C@H](C)C(=O)[O-])C(=O)[O-].*P(=O)([O-])OC[C@H]1O[C@@H](N2C=NC3=C(N)N=CN=C32)[C@H](O)[C@@H]1O.[H+]
Status: approved, chemically balanced.
Gene Ontology function: GO:0047206 UDP-N-acetylmuramoylpentapeptide-lysine N6-alanyltransferase activity
Cross-references: MetaCyc 2.3.2.10-RXN; KEGG R04613

Enzymes curated in Swiss-Prot (1 proteins, 1 organisms):
- Weissella viridescens (Lactobacillus viridescens): femX, UDP-N-acetylmuramoylpentapeptide-lysine N(6)-alanyltransferase (Q9EY50; experimental; PMID:11083873, PMID:4248527)

Literature: PMID:4248527
